Organism: Homo sapiens
Source: CORUM
Cell line: HeLa cells
Purification: affinity chromatography technology; anti bait coimmunoprecipitation; molecular sieving
Reference: PMID 9603525

Subunits (11):
- TAF1 (TATA-box binding protein associated factor 1): Transcription initiation factor TFIID subunit 1
- TAF10 (TATA-box binding protein associated factor 10): Transcription initiation factor TFIID subunit 10
- TAF11 (TATA-box binding protein associated factor 11): Transcription initiation factor TFIID subunit 11
- TAF12 (TATA-box binding protein associated factor 12): Transcription initiation factor TFIID subunit 12
- TAF13 (TATA-box binding protein associated factor 13): Transcription initiation factor TFIID subunit 13
- TAF4 (TATA-box binding protein associated factor 4): Transcription initiation factor TFIID subunit 4
- TAF5 (TATA-box binding protein associated factor 5): Transcription initiation factor TFIID subunit 5
- TAF6 (TATA-box binding protein associated factor 6): Transcription initiation factor TFIID subunit 6
- TAF7 (TATA-box binding protein associated factor 7): Transcription initiation factor TFIID subunit 7
- TAF9 (TATA-box binding protein associated factor 9): Transcription initiation factor TFIID subunit 9
- TBP (TATA-box binding protein): TATA-box-binding protein

Complex: TFIID complex
Synonyms: TFIID(beta) transcription factor complex
Functions: DNA binding; nucleus; DNA-templated transcription initiation; regulation of DNA-templated transcription
